The Pore-forming Syringomycin E (Syringomycin E) Family (TC 1.D.48)

Transporter Classification Database family. Class 1: Channels/Pores; subclass 1.D: Non-Ribosomally Synthesized Channels.

Antifungal lipodepsipeptide syringomycin E (SRE) forms two major conductive states in lipid bilayers: 'small' and 'large'. Large SRE channels are clusters of several small ones, demonstrating synchronous opening and closure. Ostroumova et al. 2005 reported that the large SRE channels consist of 3-8 simultaneously gating small channels. An increase in the absolute value of the transmembrane potential (from 50 to 200 mV) decreases the number of synchronously gated channels in the clusters. Voltage-dependence of channel synchronization is influenced by the ionic strength of the bathing solution. They proposed a mechanism for the voltage-dependent cluster behavior that involves a voltage-induced reorientation of lipid dipoles associated with the channel pores (Ostroumova et al. 2005). A sharp decrease in the lifetime of single ion pores induced by the antifungal lipopeptide syringomycin E, after addition of benzylamines or the black pepper alkaloid, piperine, was mainly due to a reduction in the dipole potential (Efimova et al. 2020).

The lipodepsipeptide, syringomycin E (SR-E or SRE), interacts with two mercury-supported biomimetic membranes, which consist of a self-assembled phospholipid monolayer (SAM) and a tethered bilayer lipid membrane (tBLM), separated from the mercury surface by a hydrophilic tetraethyleneoxy (TEO) spacer that acts as an ionic reservoir. SR-E interacts more rapidly and effectively with a SAM of dioleoylphosphatidylserine (DOPS) than with one of dioleoylphosphatidylcholine (DOPC). The proximal lipid monolayer of the tBLM has no polar head region, being linked to the TEO spacer via an ether bond, while the distal monolayer consists of either a DOPC or a DOPS leaflet. Ion flow into or out of the spacer through the lipid bilayer moiety of the tBLM was monitored by potential step chronocoulometry and cyclic voltammetry (Becucci et al. 2015). With the distal monolayer bathed by aqueous 0.1M KCl and 0.8muM SR-E, an ion flow in two stages was monitored with DOPC at pH3 and 5.4 and with DOPS at pH3, while a single stage was observed with DOPS at pH5.4. This behavior was compared with that already described in conventional bilayer lipid membranes. The sigmoidal shape of the chronocoulometric charge transients points to an aggregation of SR-E monomers forming an ion channel via a mechanism of nucleation and growth. The ion flow was mainly determined by potassium ions, and was inhibited by calcium ions. The contribution to the transmembrane potential from the distal leaflet depended more on the nature of the lipid than that of the ion channel (Becucci et al. 2015).

The effects of the amide-linked (lidocaine (LDC), mepivacaine (MPV), prilocaine (PLC)) and ester-bound local anesthetics (benzocaine (BZC), procaine (PRC), and tetracaine (TTC)) on the pore-forming activity of the antifungal lipopeptide syringomycin E (SRE) in lipid bilayers have been studied (Zakharova et al. 2018). Independently of electrolyte concentration in the membrane bathing solution, the observed changes in conductance of SRE channels agreed with the altered membrane dipole potential under the action of ester-bound local anesthetics. Effects of aminoamides in diluted and concentrated solutions were completely different. At 0.1 M KCl (pH 7.4) the effects of amide-linked anesthetics were in accordance with changes in the membrane surface potential, while at 2 M KCl aminoamides blocked ion passage through the SRE channels, leading to sharp reductions in pore conductance at negative voltages and 100-fold decreases in the channel lifetimes. The effects were not influenced by the membrane lipid composition. The interaction cooperativity implied the existence of specific binding sites for amide-bound anesthetics in SRE channels (Zakharova et al. 2018).